Gonyautoxin 5
KEGG compound C20018
Also called: Gonyautoxin V; GTX5; Toxin B1

Properties
  Formula: C10H17N7O7S
  Exact mass: 379.091
  Mol weight: 379.3497

Classification
  Natural toxins > Marine biotoxins > Paralytic shellfish poisoning; PSP > N-Sulfo-carbamoyl derivatives

Cross-references
  CAS: 64296-25-9
  PubChem: 135626484
  ChEBI: 138870
